# dTDP-4-dehydrorhamnose reductase (strL, UniProt B1W375)

Organism: not recorded
EC: 1.1.1.133

## Function
Catalyzes the reduction of dTDP-6-deoxy-L-lyxo-4-hexulose to yield dTDP-L-rhamnose.

## Reactions catalysed
dTDP-4-dehydro-β-L-rhamnose + NADPH + Hydrogen Ion <=> dTDP-β-L-rhamnose + NADP